Organism: Escherichia coli K-12 MG1655
EC: 1.1.1.-
General function: Involved in 3-hydroxyacyl-CoA dehydrogenase activity
Specific function: (S)-3-hydroxybutanoyl-CoA + NADP(+) = 3- acetoacetyl-CoA + NADPH

## Reactions
3-Hydroxybutanoyl-CoA + NADP <=> Acetoacetyl-CoA + NADPH + Hydrogen ion
3-Hydroxyadipyl-CoA + NAD => NADH + Hydrogen ion + 3-Oxoadipyl-CoA

## Metabolites
(3S)-3-Hydroxyadipyl-CoA; (S)-3-Hydroxybutanoyl-CoA; 3-Hydroxyadipyl-CoA; 3-Hydroxybutyryl-CoA; 3-Oxoadipyl-CoA; Acetoacetyl-CoA; Hydrogen ion; NAD; NADH; NADP; NADPH

## Gene Ontology
Function: binding; catalytic activity; coenzyme binding; cofactor binding; oxidoreductase activity
Process: carboxylic acid metabolic process; cellular metabolic process; fatty acid metabolic process; metabolic process; monocarboxylic acid metabolic process; organic acid metabolic process; oxoacid metabolic process

## References
PMID 9097039, PMID 9278503, PMID 10766858, PMID 9748275, PMID 16738553

Protein: Probable 3-hydroxybutyryl-CoA dehydrogenase (paaH, b1395, UniProt P76083); also called Beta-hydroxybutyryl-CoA dehydrogenase, BHBD